OptFlux repository model iMA871: Oxidation of fatty acids (odd chains)
Organism: an organism that the file does not name
37 reactions and 11 genes.

1. Long-chain-acyl-CoA dehydrogenase, EC 1.3.99.13
   FAD_C27H33N9O15P2 + Nonadecanoyl-CoA_C40H72N7O17P3S → FADH2_C27H35N9O15P2 + Nonadec-2-enoyl-CoA  (mitochondria)
   Genes: g57034 or g191914

2. Enoyl-CoA hydratase, EC 4.2.1.17
   H2O_H2O + Nonadec-2-enoyl-CoA ⇌ 3-hydroxynonadecanoyl-CoA_C40H72N7O18P3S  (mitochondria)
   Genes: (g201398 or g36773) or g197480

3. 3-hydroxyacyl-CoA dehydrogenase, EC 1.1.1.35
   NAD(+)_C21H27N7O14P2 + 3-hydroxynonadecanoyl-CoA_C40H72N7O18P3S ⇌ NADH_C21H29N7O14P2 + 3-oxononadecanoyl-CoA_C40H70N7O18P3S  (mitochondria)
   Genes: g201398 or g43844

4. 3-ketoacyl-CoA thiolase, EC 2.3.1.16
   Coenzyme A_C21H36N7O16P3S + 3-oxononadecanoyl-CoA_C40H70N7O18P3S → Heptadecanoyl-CoA_C38H68N7O17P3S + Acetyl-CoA_C23H38N7O17P3S  (mitochondria)
   Genes: ((g46947 or g55007) or g38275) or g50823

5. Acyl-CoA dehydrogenase, EC 1.3.99.3
   Heptadecanoyl-CoA_C38H68N7O17P3S + FAD_C27H33N9O15P2 → FADH2_C27H35N9O15P2 + Heptadec-2-enoyl-CoA  (mitochondria)
   Genes: g128861

6. Enoyl-CoA hydratase, EC 4.2.1.17
   H2O_H2O + Heptadec-2-enoyl-CoA ⇌ 3-hydroxyheptadecanoyl-CoA_C38H68N7O18P3S  (mitochondria)
   Genes: (g201398 or g36773) or g197480

7. 3-hydroxyacyl-CoA dehydrogenase, EC 1.1.1.35
   3-hydroxyheptadecanoyl-CoA_C38H68N7O18P3S + NAD(+)_C21H27N7O14P2 ⇌ NADH_C21H29N7O14P2 + 3-oxoheptadecanoyl-CoA_C38H66N7O18P3S  (mitochondria)
   Genes: g201398 or g43844

8. 3-ketoacyl-CoA thiolase, EC 2.3.1.16
   Coenzyme A_C21H36N7O16P3S + 3-oxoheptadecanoyl-CoA_C38H66N7O18P3S → Acetyl-CoA_C23H38N7O17P3S + Pentadecanoyl-CoA_C36H64N7O17P3S  (mitochondria)
   Genes: ((g46947 or g55007) or g38275) or g50823

9. Acyl-CoA dehydrogenase, EC 1.3.99.3
   Pentadecanoyl-CoA_C36H64N7O17P3S + FAD_C27H33N9O15P2 → Pentadec-2-enoyl-CoA + FADH2_C27H35N9O15P2  (mitochondria)
   Genes: g128861

10. Enoyl-CoA hydratase, EC 4.2.1.17
   H2O_H2O + Pentadec-2-enoyl-CoA ⇌ 3-hydroxypentadecanoyl-CoA_C36H64N7O18P3S  (mitochondria)
   Genes: (g201398 or g36773) or g197480

11. 3-hydroxyacyl-CoA dehydrogenase, EC 1.1.1.35
   NAD(+)_C21H27N7O14P2 + 3-hydroxypentadecanoyl-CoA_C36H64N7O18P3S ⇌ 3-oxopentadecanoyl-CoA_C36H62N7O18P3S + NADH_C21H29N7O14P2  (mitochondria)
   Genes: g201398 or g43844

12. 3-ketoacyl-CoA thiolase, EC 2.3.1.16
   Coenzyme A_C21H36N7O16P3S + 3-oxopentadecanoyl-CoA_C36H62N7O18P3S → Acetyl-CoA_C23H38N7O17P3S + Tridecanoyl-CoA_C34H60N7O17P3S  (mitochondria)
   Genes: ((g46947 or g55007) or g38275) or g50823

13. Acyl-CoA dehydrogenase, EC 1.3.99.3
   FAD_C27H33N9O15P2 + Tridecanoyl-CoA_C34H60N7O17P3S → FADH2_C27H35N9O15P2 + Tridec-2-enoyl-CoA  (mitochondria)
   Genes: g128861

14. Enoyl-CoA hydratase, EC 4.2.1.17
   H2O_H2O + Tridec-2-enoyl-CoA ⇌ 3-hydroxytridecanoyl-CoA_C34H60N7O18P3S  (mitochondria)
   Genes: (g201398 or g36773) or g197480

15. 3-hydroxyacyl-CoA dehydrogenase, EC 1.1.1.35
   NAD(+)_C21H27N7O14P2 + 3-hydroxytridecanoyl-CoA_C34H60N7O18P3S ⇌ NADH_C21H29N7O14P2 + 3-oxotridecanoyl-CoA_C34H58N7O18P3S  (mitochondria)
   Genes: g201398 or g43844

16. 3-ketoacyl-CoA thiolase, EC 2.3.1.16
   Coenzyme A_C21H36N7O16P3S + 3-oxotridecanoyl-CoA_C34H58N7O18P3S → Acetyl-CoA_C23H38N7O17P3S + Undecanoyl-CoA_C32H56N7O17P3S  (mitochondria)
   Genes: ((g46947 or g55007) or g38275) or g50823

17. Acyl-CoA dehydrogenase, EC 1.3.99.3
   FAD_C27H33N9O15P2 + Undecanoyl-CoA_C32H56N7O17P3S → FADH2_C27H35N9O15P2 + Undec-2-enoyl-CoA  (mitochondria)
   Genes: g128861

18. Enoyl-CoA hydratase, EC 4.2.1.17
   H2O_H2O + Undec-2-enoyl-CoA ⇌ 3-hydroxyundecanoyl-CoA_C32H56N7O18P3S  (mitochondria)
   Genes: (g201398 or g36773) or g197480

19. 3-hydroxyacyl-CoA dehydrogenase, EC 1.1.1.35
   NAD(+)_C21H27N7O14P2 + 3-hydroxyundecanoyl-CoA_C32H56N7O18P3S ⇌ NADH_C21H29N7O14P2 + 3-oxoundecanoyl-CoA_C32H54N7O18P3S  (mitochondria)
   Genes: g201398 or g43844

20. 3-ketoacyl-CoA thiolase, EC 2.3.1.16
   Coenzyme A_C21H36N7O16P3S + 3-oxoundecanoyl-CoA_C32H54N7O18P3S → Acetyl-CoA_C23H38N7O17P3S + Nonanoyl-CoA_C30H52N7O17P3S  (mitochondria)
   Genes: ((g46947 or g55007) or g38275) or g50823

21. Acyl-CoA dehydrogenase, EC 1.3.99.3
   Nonanoyl-CoA_C30H52N7O17P3S + FAD_C27H33N9O15P2 → Non-2-enoyl-CoA + FADH2_C27H35N9O15P2  (mitochondria)
   Genes: g128861

22. Enoyl-CoA hydratase, EC 4.2.1.17
   Non-2-enoyl-CoA + H2O_H2O ⇌ 3-hydroxynonanoyl-CoA_C30H52N7O18P3S  (mitochondria)
   Genes: (g201398 or g36773) or g197480

23. 3-hydroxyacyl-CoA dehydrogenase, EC 1.1.1.35
   NAD(+)_C21H27N7O14P2 + 3-hydroxynonanoyl-CoA_C30H52N7O18P3S ⇌ NADH_C21H29N7O14P2 + 3-oxononanoyl-CoA_C30H50N7O18P3S  (mitochondria)
   Genes: g201398 or g43844

24. 3-ketoacyl-CoA thiolase, EC 2.3.1.16
   Coenzyme A_C21H36N7O16P3S + 3-oxononanoyl-CoA_C30H50N7O18P3S → Acetyl-CoA_C23H38N7O17P3S + Heptanoyl-CoA_C28H48N7O17P3S  (mitochondria)
   Genes: ((g46947 or g55007) or g38275) or g50823

25. Acyl-CoA dehydrogenase, EC 1.3.99.3
   FAD_C27H33N9O15P2 + Heptanoyl-CoA_C28H48N7O17P3S → FADH2_C27H35N9O15P2 + Hept-2-enoyl-CoA  (mitochondria)
   Genes: g128861

26. Enoyl-CoA hydratase, EC 4.2.1.17
   H2O_H2O + Hept-2-enoyl-CoA ⇌ 3-hydroxyheptanoyl-CoA_C28H48N7O18P3S  (mitochondria)
   Genes: (g201398 or g36773) or g197480

27. 3-hydroxyacyl-CoA dehydrogenase, EC 1.1.1.35
   3-hydroxyheptanoyl-CoA_C28H48N7O18P3S + NAD(+)_C21H27N7O14P2 ⇌ NADH_C21H29N7O14P2 + 3-oxoheptanoyl-CoA_C28H46N7O18P3S  (mitochondria)
   Genes: g201398 or g43844

28. 3-ketoacyl-CoA thiolase, EC 2.3.1.16
   Coenzyme A_C21H36N7O16P3S + 3-oxoheptanoyl-CoA_C28H46N7O18P3S → Acetyl-CoA_C23H38N7O17P3S + Pentanoyl-CoA_C26H44N7O17P3S  (mitochondria)
   Genes: ((g46947 or g55007) or g38275) or g50823

29. Acyl-CoA dehydrogenase, EC 1.3.99.3
   Pentanoyl-CoA_C26H44N7O17P3S + FAD_C27H33N9O15P2 → FADH2_C27H35N9O15P2 + Pent-2-enoyl-CoA  (mitochondria)
   Genes: g128861

30. Enoyl-CoA hydratase, EC 4.2.1.17
   H2O_H2O + Pent-2-enoyl-CoA ⇌ 3-hydroxypentanoyl-CoA_C26H44N7O18P3S  (mitochondria)
   Genes: (g201398 or g36773) or g197480

31. 3-hydroxyacyl-CoA dehydrogenase, EC 1.1.1.35
   NAD(+)_C21H27N7O14P2 + 3-hydroxypentanoyl-CoA_C26H44N7O18P3S ⇌ 3-oxopentanoyl-CoA_C26H42N7O18P3S + NADH_C21H29N7O14P2  (mitochondria)
   Genes: g201398 or g43844

32. 3-ketoacyl-CoA thiolase, EC 2.3.1.16
   3-oxopentanoyl-CoA_C26H42N7O18P3S + Coenzyme A_C21H36N7O16P3S → Acetyl-CoA_C23H38N7O17P3S + Propionyl-CoA_C24H40N7O17P3S  (mitochondria)
   Genes: ((g46947 or g55007) or g38275) or g50823

33. Long-chain-acyl-CoA dehydrogenase, EC 1.3.99.13
   FAD_C27H33N9O15P2 + Undecanoyl-CoA_C32H56N7O17P3S → FADH2_C27H35N9O15P2 + Undec-2-enoyl-CoA  (mitochondria)
   Genes: g57034 or g191914

34. Long-chain-acyl-CoA dehydrogenase, EC 1.3.99.13
   FAD_C27H33N9O15P2 + Tridecanoyl-CoA_C34H60N7O17P3S → FADH2_C27H35N9O15P2 + Tridec-2-enoyl-CoA  (mitochondria)
   Genes: g57034 or g191914

35. Long-chain-acyl-CoA dehydrogenase, EC 1.3.99.13
   Pentadecanoyl-CoA_C36H64N7O17P3S + FAD_C27H33N9O15P2 → Pentadec-2-enoyl-CoA + FADH2_C27H35N9O15P2  (mitochondria)
   Genes: g57034 or g191914

36. Long-chain-acyl-CoA dehydrogenase, EC 1.3.99.13
   Heptadecanoyl-CoA_C38H68N7O17P3S + FAD_C27H33N9O15P2 → FADH2_C27H35N9O15P2 + Heptadec-2-enoyl-CoA  (mitochondria)
   Genes: g57034 or g191914

37. Acyl-CoA dehydrogenase, EC 1.3.99.3
   FAD_C27H33N9O15P2 + Nonadecanoyl-CoA_C40H72N7O17P3S → FADH2_C27H35N9O15P2 + Nonadec-2-enoyl-CoA  (mitochondria)
   Genes: g128861